SEC23A
Type: protein
Organism: Homo sapiens
Identifier: Q15436
Protein name: Protein transport protein Sec23A

Curated causal relations that act on it:
SAR1A (Small COPII coat GTPase SAR1A) up-regulates the quantity of SEC23A by binding; target in COPII vesicle.
  Evidence (PMID 30605680): Biogenesis of COPII vesicles is initiated by the activation of the small guanosine triphosphate (GTP)-binding protein secretion-associated Ras-related protein 1 (Sar1) at specialized subdomains of the ER, called ER exit sites (ERES) or transitional ER (tER). Membrane-bound Sar1 then recruits the inner COPII coat subcomplex, the Sec23/24 heterodimer.

SEC23IP (SEC23-interacting protein) up-regulates the activity of SEC23A by binding.
  Evidence (PMID 10400679; Mus musculus, brain): The results showed that the N-terminal region of p125 is important for the interaction with Sec23p. We confirmed the interaction between the two proteins by a yeast two-hybrid assay. Overexpression of p125, like that of mammalian Sec23p, caused disorganization of the endoplasmic reticulum-Golgi intermediate compartment and Golgi apparatus, suggesting its role in the early secretory pathway.